# glmS regulon

Organism: Clostridium bolteae ATCC BAA-613
Source: RegPrecise 3
Regulator type: RNA regulatory element
Size: 1 genes in 1 operons
Method: comparative genomics reconstruction; positions are relative to the first gene's start codon

Regulated operons:
- glmS. Element: ATAGCAAAGCTAAGC... at -328 (score 53.3). Genes: glmS (CLOBOL_03730): Glucosamine--fructose-6-phosphate aminotransferase [isomerizing] (EC 2.6.1.16).

Biological process: Amino sugar metabolism
Effector: Glucosamine-6-phosphate
Regulator family: RF00234
Regulog: glmS - Clostridiaceae
